Tgfb2: innate immunity interactions
Curated in InnateDB. Organism: Mus musculus.

- Irf8 interacts with Tgfb2 (physical association; Tgfb2 dna). chromatin immunoprecipitation array, macrophage, ascites, PMID 21731497